superpathway of β-D-glucuronosides degradation

Organisms with evidence: Escherichia coli str. K-12 substr. MG1655, Aspergillus niger, Thermotoga maritima, Saccharolobus solfataricus P2, Paraglaciecola sp. T6c, Dickeya dadantii 3937, Thermoproteus tenax, Salmonella enterica subsp. enterica serovar Typhimurium str. 14028S
Source: MetaCyc
The source copy stores no step order; order and directions below are inferred from shared metabolites.

Reactions in order:
1. a β-D-glucuronoside + H2O => D-glucopyranuronate + an alcohol (EC 3.2.1.31; BETA-GLUCURONID-RXN)
   enzyme: β-D-glucuronidase [Escherichia coli], encoded by uidA (b1617); located in cytosol
   enzyme: β-glucuronidase [Aspergillus niger], encoded by An02g11890
2. D-glucopyranuronate <=> aldehydo-D-glucuronate (RXN-14693; spontaneous)
3. aldehydo-D-glucuronate <=> D-fructuronate (EC 5.3.1.12; GLUCUROISOM-RXN)
   enzyme: D-glucuronate isomerase [Thermotoga maritima], encoded by uxaC (TM_0064)
   enzyme: D-glucuronate isomerase [Escherichia coli], encoded by uxaC (b3092); cofactors: Zn2+; inhibited by Cu2+, 2-mercaptoethanol, o-phenanthroline, EDTA, p-chloromercuribenzoate, Zn2+, L-cysteine, NaCN; located in cytosol
4. D-fructuronate + NADH + H+ <=> D-mannonate + NAD+ (EC 1.1.1.57; MANNONOXIDOREDUCT-RXN)
   enzyme: D-mannonate dehydrogenase [Thermotoga maritima], encoded by uxuB (TM_0068)
   enzyme: D-mannonate oxidoreductase [Escherichia coli], encoded by uxuB (b4323); activated by Zn2+, Mn2+, Mg2+, Ca2+; inhibited by p-chloromercuribenzoate (noncompetitive), ATP (competitive), NAD+ (competitive); located in cytosol
5. D-mannonate => H2O + 2-dehydro-3-deoxy-D-gluconate (EC 4.2.1.8; MANNONDEHYDRAT-RXN)
   enzyme: D-mannonate dehydratase [Escherichia coli], encoded by uxuA (b4322); activated by D-tagaturonate, D-altronate, D-galacturonate, Mn2+, Fe2+, D-glucuronate; inhibited by p-chloromercuribenzoate, mannonic amide (noncompetitive), glucuronamide (noncompetitive), o-phenanthroline, D-gluconate (competitive), D-mannitol (competitive), D-sorbitol (competitive); located in cytosol
   enzyme: D-mannonate dehydratase [Thermotoga maritima], encoded by uxuA (TM_0069)
6. 2-dehydro-3-deoxy-D-gluconate + ATP => H+ + 2-dehydro-3-deoxy-D-gluconate 6-phosphate + ADP (EC 2.7.1.178, 2.7.1.45; DEOXYGLUCONOKIN-RXN)
   enzyme: 2-dehydro-3-deoxygluconokinase [Sulfolobus solfataricus], encoded by kdgK (SSO3195); cofactors: Mg2+
   enzyme: 2-dehydro-3-deoxygluconate kinase [Paraglaciecola sp. T6c], encoded by kdgK (Patl_1969)
   enzyme: 2-dehydro-3-deoxy-D-gluconate kinase [Dickeya dadantii], encoded by kdgK (Dda3937_02001)
   enzyme: 2-keto-3-deoxy-gluconate kinase, gene not recorded
   enzyme: 2-keto-3-deoxygluconate kinase [Thermotoga maritima], encoded by kdgK (Q9WXS2)
   enzyme: 2-dehydro-3-deoxygluconokinase [Escherichia coli], encoded by kdgK (b3526); cofactors: Mn2+; located in cytosol
   enzyme: 2-dehydro-3-deoxygluconokinase [Thermoproteus tenax], encoded by kdgK
7. 2-dehydro-3-deoxy-D-gluconate 6-phosphate => D-glyceraldehyde 3-phosphate + pyruvate (EC 4.1.2.55, 4.1.2.14; KDPGALDOL-RXN)
   enzyme: 2-keto-3-deoxygluconate 6-phosphate aldolase [Escherichia coli], encoded by eda (b1850); inhibited by D-glyceraldehyde 3-phosphate (competitive), D-gluconate 6-phosphate (competitive); located in cytosol
   enzyme: 2-dehydro-3-deoxy-D-gluconate-6-phosphate aldolase [Dickeya dadantii], encoded by kdgA (Dda3937_03573)
   enzyme: 2-dehydro-3-deoxy-phosphogluconate aldolase [Salmonella enterica subsp. enterica serovar Typhimurium str. 14028S], encoded by dgaF (STM14_4543)
   enzyme: 2-dehydro-3-deoxy-phosphogluconate aldolase [Thermotoga maritima], encoded by TM0066 (Q9WXS1)
   enzyme: 2-dehydro-3-deoxy-phosphogluconate aldolase [Paraglaciecola sp. T6c], encoded by eda (Patl_0974)
   enzyme: 2-dehydro-3-deoxy-D-gluconate-6-phosphate D-glyceraldehyde-3-phosphate-lyase (pyruvate-forming), gene not recorded (protein 2-keto-3-deoxy-(6-phospho)-gluconate aldolase subunit)
   enzyme: 2-dehydro-3-deoxy-phosphogluconate aldolase [Thermoproteus tenax], encoded by kdgA

Genes (10): uidA, An02g11890, uxaC, uxuB, uxuA, kdgK, eda, kdgA, dgaF, TM0066

Identifier: GLUCUROCAT-PWY
Synonyms: superpathway of β-D-glucuronosides degradation; D-glucuronate catabolism; D-glucuronate degradation; glucuronic acid degradation; glucuronate degradation; β-D-glucuronide degradation
Pathway class: D-Glucuronate Degradation
Part of: superpathway of hexuronide and hexuronate degradation
Sub-pathways: beta-D-glucuronide and D-glucuronate degradation; D-fructuronate degradation
Linked pathways: D-glyceraldehyde 3-phosphate -> glycolysis I (from glucose 6-phosphate); pyruvate -> pyruvate decarboxylation to acetyl CoA I
Expected taxonomic range: Bacteria
